(24R,25R)-3alpha,7alpha,12alpha,24-Tetrahydroxy-5beta-cholestan-26- oyl-CoA (cpd11263) in ModelSEED biochemistry

formula C48H76N7O21P3S, charge -4, mass 1212.0; SMILES C[C@H](CC[C@@H](O)[C@@H](C)C(=O)SCCNC(=O)CCNC(=O)[C@H](O)C(C)(C)COP(=O)([O-])OP(=O)([O-])OC[C@H]1O[C@@H](n2cnc3c(N)ncnc32)[C@H](O)[C@@H]1OP(=O)([O-])[O-])[C@H]1CC[C@H]2[C@@H]3[C@H](O)C[C@@H]4C[C@H](O)CC[C@]4(C)[C@H]3C[C@H](O)[C@]12C; InChIKey PXHZOQNODUPJKC-MTLGCJAASA-J

Synonyms: (24R,25R)-3alpha,7alpha,12alpha,24-Tetrahydroxy-5beta-cholestan-26-oyl-CoA; (24R,25R)-3alpha,7alpha,12alpha,24-tetrahydroxy-5beta-cholestan-26-oyl-CoA; (24R,25R)-3alpha,7alpha,12alpha,24-tetrahydroxy-5beta-cholestan-26-oyl-CoA tetraanion; 3'-phosphonatoadenosine 5'-{3-[(3R)-3-hydroxy-2,2-dimethyl-4-oxo-4-({3-oxo-3-[(2-{[(24R,25R)-3alpha,7alpha,12alpha,24-tetrahydroxy-5beta-cholestan-26-oyl]sulfanyl}ethyl)amino]propyl}amino)butyl] diphosphate}

KEGG C15614; ChEBI 59807

Formed in:
- H2O + (25R)-3alpha,7alpha,12alpha-Trihydroxy-5beta-cholestan-26-oyl-CoA + A <=> (24R,25R)-3alpha,7alpha,12alpha,24-Tetrahydroxy-5beta-cholestan-26- oyl-CoA + AH2 (rxn07253, EC 1.17.99.3)
- H2O + Sulfur-Acceptors + (25R)-3alpha,7alpha,12alpha-trihydroxy-5beta-cholestan-26-oyl-CoA <=> 2 H+ + (24R,25R)-3alpha,7alpha,12alpha,24-Tetrahydroxy-5beta-cholestan-26- oyl-CoA + Donor-H2 (rxn49009)
Consumed in:
- NAD + (24R,25R)-3alpha,7alpha,12alpha,24-Tetrahydroxy-5beta-cholestan-26- oyl-CoA <=> NADH + H+ + 3alpha,7alpha,12alpha-Trihydroxy-5beta-24-oxocholestanoyl-CoA (rxn15495, EC 1.1.1.35)
- (24R,25R)-3alpha,7alpha,12alpha,24-Tetrahydroxy-5beta-cholestan-26- oyl-CoA <=> H2O + 3alpha,7alpha,12alpha-Trihydroxy-5beta-cholest-24-enoyl-CoA (rxn15496, EC 4.2.1.107)
- (24R,25R)-3alpha,7alpha,12alpha,24-Tetrahydroxy-5beta-cholestan-26- oyl-CoA <=> H2O + (24E)-3alpha,7alpha,12alpha-trihydroxy-5beta-cholest-24-en-26-oyl-CoA (rxn49237)